fructooligosaccharide transport system permease protein
KEGG ortholog K10122
Symbol: msmG

[Functional classification]
KEGG Orthology (KO) > Brite Hierarchies > Protein families: signaling and cellular processes > Transporters
Transporters > ABC transporters, prokaryotic type > Saccharide, polyol, and lipid transporters > Fructooligosaccharide transporter

[Cross-references]
COG: COG0395
TC: 3.A.1.1.20

[References]
Schneider E. ABC transporters catalyzing carbohydrate uptake. Res Microbiol 152:303-10 (2001) doi:10.1016/S0923-2508(01)01201-3
Barrangou R et al. Functional and comparative genomic analyses of an operon involved in fructooligosaccharide utilization by Lactobacillus acidophilus. Proc Natl Acad Sci U S A 100:8957-62 (2003) doi:10.1073/pnas.1332765100
